A human signalling or metabolic network element (an asterisk marks a variant)

## Definition
NXN* -| DVL

## Steps
1. NXN* inhibits DVL (DVL1, DVL2, DVL3).

## Variants
- 64359v1 (NXN*)  NXN mutation

## Genes
- NXN; nucleoredoxin (GeneID 64359)
- DVL1; dishevelled segment polarity protein 1 (GeneID 1855)
- DVL2; dishevelled segment polarity protein 2 (GeneID 1856)
- DVL3; dishevelled segment polarity protein 3 (GeneID 1857)

The network described above: NXN mutation to WNT5A-ROR signaling pathway
KEGG network element N01444, Homo sapiens
Type: Variant

## Network maps
- WNT signaling (nt06505)

## Diseases
- Robinow syndrome (H00485)

## References
- Huybrechts Y et al. WNT Signaling and Bone: Lessons From Skeletal Dysplasias and Disorders. Front Endocrinol (Lausanne) 11:165 (2020) doi:10.3389/fendo.2020.00165
